11p11.2 copy number variation syndrome
Homo sapiens pathway, WikiPathways WP5348
Classified as: disease pathway; Potocki-Shaffer syndrome

The molecular pathways of genes located at the region 11p11.2. A deletion in 11p11.2 can cause the Potocki-Shaffer syndrome (MIM # 601224) which is characterised by malformations in the heart, kidney and urinary tract. The chromosomal location was taken from Kirov et al. 2014 and literature cited there (chr11:43940000-46020000, GRCh37).

How the pathway is wired (the order is not curated; it follows the arrows of the diagram):
1. TP53 stimulates CD82 (TP53 controls expression of CD82; PMID 9736732)
2. TP53 stimulates TP53I11
3. CD82 binds CD19
4. CD82 binds HLA-DMA (PMID 9759843)
5. CD82 binds CD4
6. CD82 binds CD63 (PMID 9759843)
7. CD82 binds CD151
8. CD82 binds HLA-DMB (PMID 9759843)
9. CD82 binds CD53
10. CD82 binds HLA-DRA (PMID 9759843)
11. CD82 binds ITGB2
12. CD82 binds IGSF8 (PMID 12750295)
13. CD82 binds HBEGF
14. CD82 binds ITGA3 (PMID 8757325)
15. CD82 binds LGALS3BP
16. CD82 binds ITGA4 (PMID 8757325)
17. CD82 binds TIMP1
18. CD82 binds ITGA6 (PMID 8757325)
19. CD82 binds MS4A1
20. CD82 binds VANGL1
21. CD82 binds ITGB1 (PMID 8757325)
22. TP53I11 => unknown function
23. PHF21A binds REST:BHC complex:PHF21A complex (PMID 16140033)
24. REST:BHC complex:PHF21A complex -> [Histone modifications] (PMID 16140033)
25. C11orf96 -> unknown function
26. ACCS binds L-vinylglycine (PMID 11470512)
27. EXT2 stimulates SDCBP (PMID 22660413)
28. EXT2 stimulates CD63 (PMID 22660413)
29. EXT2 stimulates Syndecan (PMID 22660413)
30. EXT2 stimulates NDST1 (PMID 18337501)
31. EXT2 binds EXT1:EXT2 complex (PMID 22660413)
32. ALX4 binds GLI3 (PMID 12455624)
33. ALX4 binds LEF1:ALX4 complex (PMID 11696550)
34. GLI3 -| SHH (PMID 12455624)
35. LEF1:ALX4 complex binds N-CAM promoter (PMID 11696550)
36. TSPAN18 -> unknown function
37. PRDM11 -> transcription regulation exact function unknown
38. SYT13 binds NRXN1
39. CHST1 stimulates B4GALT4 (PMID 9405439, 10642612, 17690104)
40. CHST1 stimulates B3GNT7 (PMID 9405439, 10642612, 17690104)
41. CHST1 stimulates CHST6 (PMID 9405439, 10642612, 17690104)
42. CRY2 -| CLOCK:BMAL1 complex (PMID 27864885)
43. CLOCK:BMAL1 complex -> [Circadian regulation] (PMID 10531061)
44. MAPK8IP1 -| [MAPK signalling] (PMID 11562351)
45. MAPK8IP1 stimulates [MAPK signalling] (PMID 11562351)
46. C11orf94 (FREY1) binds SPPL2C
47. C11orf94 (FREY1) binds IZUMO1 (PMID 35960805)
48. PEX16 stimulates Pex3 (PMID 10704444)
49. PEX16 stimulates PMP34 (SLC25A17) (PMID 10704444)
50. LARGE2 binds B4GAT1 (PMID 19587235)
51. LARGE2 stimulates Alpha-Dystroglycan (PMID 15661757)
52. Fe²⁺ is required for ALKBH3
53. (Keratan, 3'-phospho-5'-adenylyl sulfate) => (adenosine 3',5'-bisphosphate, keratan 6'-sulfate) (catalysed by CHST1; PMID 9405439)
54. (an N1-methyladenosine in mRNA, O₂, 2-oxoglutarate) => (formaldehyde, succinate, AMP residue, CO₂) (catalysed by ALKBH3; Rhea 49516; PMID 26863196)
55. Mg²⁺ is required for EXT1:EXT2 complex
56. GMP (out) => GMP (in) [golgi apparatus] (catalysed by SLC35C1; PMID 27738779)
57. GDP-b-L-fucose (in) [golgi apparatus] => GDP-b-L-fucose (out) (catalysed by SLC35C1; PMID 27738779)
58. O3-(poly[(1→4)-β-D-glucuronosyl-(1→4)-N-acetyl-α-D-glucosaminyl]-(1→4)-β-D-glucuronosyl- (1→3)-β-D-galactosyl-(1→3)-β-D-galactosyl-(1→4)-β-D-xylosyl)-L-serine residue => O3-(N-acetyl-α-D-glucosaminyl-poly[(1→4)-β-D-glucuronosyl-(1→4)-N-acetyl-α-D-glucosaminyl]- (1→4)-β-D-glucuronosyl-(1→3)-β-D-galactosyl-(1→3)-β-D-galactosyl-(1→4)-β-D-xylosyl)-L-serine residue (catalysed by EXT1:EXT2 complex; Rhea 16213)
59. UDP-N-acetyl-alpha-D-glucosamine => UDP (catalysed by EXT1:EXT2 complex; Rhea 16213)

Members (56): ITGB2, SHH, CLOCK, REST, CHST6, HLA-DMB, PRDM11, GLI3, ITGA6, TIMP1, LEF1, IGSF8, SPPL2C, HLA-DRA, HLA-DMA, IZUMO1, NDST1, SLC35C1, CD4, CHST1, CD63, HBEGF, SYT13, CD53, CRY2, ALKBH3, CD19, ITGA4, TP53I11, VANGL1, C11orf96, MAPK8IP1, LGALS3BP, CD82, CD151, ACCS, B4GALT4, BMAL1, B4GAT1, SDCBP, MS4A1, TSPAN18, EXT2, PHF21A, B3GNT7, ITGB1, TP53, ITGA3, EXT1, ALX4, NRXN1, FREY1, PEX16, SLC25A17, PEX3, LARGE2

Compounds: Mg²⁺, O3-(poly[(1→4)-β-D-glucuronosyl-(1→4)-N-acetyl-α-D-glucosaminyl]-(1→4)-β-D-glucuronosyl- (1→3)-β-D-galactosyl-(1→3)-β-D-galactosyl-(1→4)-β-D-xylosyl)-L-serine residue, adenosine 3',5'-bisphosphate, keratan 6'-sulfate, Alpha-Dystroglycan, Keratan, an N1-methyladenosine in mRNA, O₂, 2-oxoglutarate, O3-(N-acetyl-α-D-glucosaminyl-poly[(1→4)-β-D-glucuronosyl-(1→4)-N-acetyl-α-D-glucosaminyl]- (1→4)-β-D-glucuronosyl-(1→3)-β-D-galactosyl-(1→3)-β-D-galactosyl-(1→4)-β-D-xylosyl)-L-serine residue, formaldehyde, Fe²⁺, L-vinylglycine, succinate, UDP, AMP residue, CO₂, UDP-N-acetyl-alpha-D-glucosamine, 3'-phospho-5'-adenylyl sulfate, GDP-b-L-fucose (in), GMP (out), GDP-b-L-fucose (out), GMP (in)

Linked pathways: Circadian regulation; MAPK signalling; Histone modifications
Diagram labels: chr11:43,940,000; heparan synthesis and cartilage formation
Literature for components:
- ITGB2: PMID 10602019
- TIMP1: PMID 28030805
- CD4: PMID 7636191
- HBEGF: PMID 10749879
- CD53: PMID 9862348, 8816400
- CD19: PMID 25241761, 7636191, 9804823
- VANGL1: PMID 15205336
- LGALS3BP: PMID 20581239
- CD151: PMID 15492270
- MS4A1: PMID 8816400
References:
- Fei T et al. (2017) Genome-wide CRISPR screen identifies HNRNPL as a prostate cancer dependency regulating RNA splicing. Proc Natl Acad Sci U S A. PMID 28611215
- Mashimo T et al. (1998) The expression of the KAI1 gene, a tumor metastasis suppressor, is directly activated by p53. Proc Natl Acad Sci U S A. PMID 9736732
- Griffin EA Jr et al. (1999) Light-independent role of CRY1 and CRY2 in the mammalian circadian clock. Science. PMID 10531061
- Lühn K et al. (2001) The gene defective in leukocyte adhesion deficiency II encodes a putative GDP-fucose transporter. Nat Genet. PMID 11326279
- Imai T et al. (1995) Molecular analyses of the association of CD4 with two members of the transmembrane 4 superfamily, CD81 and CD82. J Immunol. PMID 7636191
- Van Quickelberghe E et al. (2018) A protein-protein interaction map of the TNF-induced NF-κB signal transduction pathway. Sci Data. PMID 30561431
- Marcon E et al. (2014) Human-chromatin-related protein interactions identify a demethylase complex required for chromosome segregation. Cell Rep. PMID 24981860
- Rolland T et al. (2014) A proteome-scale map of the human interactome network. Cell. PMID 25416956
- Ravasi T et al. (2010) An atlas of combinatorial transcriptional regulation in mouse and man. Cell. PMID 20211142
- Mungall AJ et al. (2003) The DNA sequence and analysis of human chromosome 6. Nature. PMID 14574404
- Niswander L (2002) Interplay between the molecular signals that control vertebrate limb development. Int J Dev Biol. PMID 12455624
- Lee JH et al. (2010) Glycoprotein 90K, downregulated in advanced colorectal cancer tissues, interacts with CD9/CD82 and suppresses the Wnt/beta-catenin signal via ISGylation of beta-catenin. Gut. PMID 20581239
- Presto J et al. (2008) Heparan sulfate biosynthesis enzymes EXT1 and EXT2 affect NDST1 expression and heparan sulfate sulfation. Proc Natl Acad Sci U S A. PMID 18337501
- Boras K et al. (2002) Alx4 binding to LEF-1 regulates N-CAM promoter activity. J Biol Chem. PMID 11696550
- Chen TC et al. (2014) Using an in situ proximity ligation assay to systematically profile endogenous protein-protein interactions in a pathway network. J Proteome Res. PMID 25241761
- Vinayagam A et al. (2011) A directed protein interaction network for investigating intracellularsignal transduction. Sci Signal. PMID 21900206
- Sacksteder KA et al. (2000) PEX19 binds multiple peroxisomal membrane proteins, is predominantly cytoplasmic, and is required for peroxisome membrane synthesis. J Cell Biol. PMID 10704444
- Wang J et al. (2011) Toward an understanding of the protein interaction network of the human liver. Mol Syst Biol. PMID 21988832
- Whitmarsh AJ et al. (2001) Requirement of the JIP1 scaffold protein for stress-induced JNK activation. Genes Dev. PMID 11562351
- Szöllósi J et al. . PMID 8816400
- Hammond C et al. (1998) The tetraspan protein CD82 is a resident of MHC class II compartments where it associates with HLA-DR, -DM, and -DO molecules. J Immunol. PMID 9759843
- Suter B et al. (2013) Development and application of a DNA microarray-based yeast two-hybrid system. Nucleic Acids Res. PMID 23275563
- Yang H et al. (2022) Molecular cloning, characterization, and functional analysis of the uncharacterized C11orf96 gene. BMC Vet Res. PMID 35538492
- Luck K et al. (2020) A reference map of the human binary protein interactome. Nature. PMID 32296183
- Horváth G et al. (1998) CD19 is linked to the integrin-associated tetraspans CD9, CD81, and CD82. J Biol Chem. PMID 9804823
- Shi P et al. (2020) SUMOylation of DDX39A Alters Binding and Export of Antiviral Transcripts to Control Innate Immunity. J Immunol. PMID 32393512
- Brockington M et al. (2005) Localization and functional analysis of the LARGE family of glycosyltransferases: significance for muscular dystrophy. Hum Mol Genet. PMID 15661757
- Nichols TC et al. (1998) Gamma-glutamyl transpeptidase, an ecto-enzyme regulator of intracellular redox potential, is a component of TM4 signal transduction complexes. Eur J Immunol. PMID 9862348
- Wang P et al. (2019) Impaired plasma membrane localization of ubiquitin ligase complex underlies 3-M syndrome development. J Clin Invest. PMID 31343991
- Contreras W et al. (2022) C11orf94/Frey is a key regulator for male fertility by controlling Izumo1 complex assembly. Sci Adv. PMID 35960805
- Mannion BA et al. (1996) Transmembrane-4 superfamily proteins CD81 (TAPA-1), CD82, CD63, and CD53 specifically associated with integrin alpha 4 beta 1 (CD49d/CD29). J Immunol. PMID 8757325
- Nakamura K et al. (2019) H4K20me0 recognition by BRCA1-BARD1 directs homologous recombination to sister chromatids. Nat Cell Biol. PMID 30804502
- Koch KA et al. (2001) The human cDNA for a homologue of the plant enzyme 1-aminocyclopropane-1-carboxylate synthase encodes a protein lacking that activity. Gene. PMID 11470512
- Kumar R et al. (2017) The STUbL RNF4 regulates protein group SUMOylation by targeting the SUMO conjugation machinery. Nat Commun. PMID 29180619
- Zhang J et al. (2017) TIMP-1 and CD82, a promising combined evaluation marker for PDAC. Oncotarget. PMID 28030805
- Yue Y et al. (2018) VIRMA mediates preferential m(6)A mRNA methylation in 3'UTR and near stop codon and associates with alternative polyadenylation. Cell Discov. PMID 29507755
- Torii T et al. (2000) Sulfation of sialyl N-acetyllactosamine oligosaccharides and fetuin oligosaccharides by keratan sulfate Gal-6-sulfotransferase. Glycobiology. PMID 10642612
- Li X et al. (2015) Proteomic analyses reveal distinct chromatin-associated and soluble transcription factor complexes. Mol Syst Biol. PMID 25609649
- Kitayama K et al. (2007) Enzymes responsible for synthesis of corneal keratan sulfate glycosaminoglycans. J Biol Chem. PMID 17690104
- Cho NH et al. (2022) OpenCell: Endogenous tagging for the cartography of human cellular organization. Science. PMID 35271311
- Gupta GD et al. (2015) A Dynamic Protein Interaction Landscape of the Human Centrosome-Cilium Interface. Cell. PMID 26638075
- Wu SF et al. (2020) RIG-I regulates myeloid differentiation by promoting TRIM25-mediated ISGylation. Proc Natl Acad Sci U S A. PMID 32513696
- Shibagaki N et al. (1999) Overexpression of CD82 on human T cells enhances LFA-1 / ICAM-1-mediated cell-cell adhesion: functional association between CD82 and LFA-1 in T cell activation. Eur J Immunol. PMID 10602019
- Fragoza R et al. (2019) Extensive disruption of protein interactions by genetic variants across the allele frequency spectrum in human populations. Nat Commun. PMID 31515488
- Zhou B et al. (2004) The palmitoylation of metastasis suppressor KAI1/CD82 is important for its motility- and invasiveness-inhibitory activity. Cancer Res. PMID 15492270
- Ewing RM et al. (2007) Large-scale mapping of human protein-protein interactions by mass spectrometry. Mol Syst Biol. PMID 17353931
- Sokolina K et al. (2017) Systematic protein-protein interaction mapping for clinically relevant human GPCRs. Mol Syst Biol. PMID 28298427
- Förster-Fromme K et al. (2017) Functional expression of a human GDP-L-fucose transporter in Escherichia coli. Biotechnol Lett. PMID 27738779
- Ozturk N (2017) Phylogenetic and Functional Classification of the Photolyase/Cryptochrome Family. Photochem Photobiol. PMID 27864885
- Huttlin EL et al. (2017) Architecture of the human interactome defines protein communities and disease networks. Nature. PMID 28514442
- Santoso CS et al. (2020) Comprehensive mapping of the human cytokine gene regulatory network. Nucleic Acids Res. PMID 33179750
- Dominissini D et al. (2016) The dynamic N(1)-methyladenosine methylome in eukaryotic messenger RNA. Nature. PMID 26863196
- Giurato G et al. (2018) Quantitative mapping of RNA-mediated nuclear estrogen receptor β interactome inhuman breast cancer cells. Sci Data. PMID 29509190
- Tamaki T et al. . PMID 28285135
- Baietti MF et al. (2012) Syndecan-syntenin-ALIX regulates the biogenesis of exosomes. Nat Cell Biol. PMID 22660413
- Bao X et al. (2009) Tumor suppressor function of laminin-binding alpha-dystroglycan requires a distinct beta3-N-acetylglucosaminyltransferase. Proc Natl Acad Sci U S A. PMID 19587235
- Lee JH et al. (2004) KAI1 COOH-terminal interacting tetraspanin (KITENIN), a member of the tetraspanin family, interacts with KAI1, a tumor metastasis suppressor, and enhances metastasis of cancer. Cancer Res. PMID 15205336
- Nakamura K et al. (2000) Importance of the major extracellular domain of CD9 and the epidermal growth factor (EGF)-like domain of heparin-binding EGF-like growth factor for up-regulation of binding and activity. J Biol Chem. PMID 10749879
- Zhang XA et al. (2003) EWI2/PGRL associates with the metastasis suppressor KAI1/CD82 and inhibits the migration of prostate cancer cells. Cancer Res. PMID 12750295
- Jouannet S et al. (2016) TspanC8 tetraspanins differentially regulate the cleavage of ADAM10 substrates, Notch activation and ADAM10 membrane compartmentalization. Cell Mol Life Sci. PMID 26686862
- Shi YJ et al. (2005) Regulation of LSD1 histone demethylase activity by its associated factors. Mol Cell. PMID 16140033
- Stelzl U et al. (2005) A human protein-protein interaction network: a resource for annotating the proteome. Cell. PMID 16169070
- Fukuta M et al. (1997) Molecular cloning and characterization of human keratan sulfate Gal-6-sulfotransferase. J Biol Chem. PMID 9405439
- Nassa G et al. (2019) The RNA-mediated estrogen receptor α interactome of hormone-dependent human breast cancer cell nuclei. Sci Data. PMID 31527615
- Huttlin EL et al. (2021) Dual proteome-scale networks reveal cell-specific remodeling of the human interactome. Cell. PMID 33961781